Organism: Mycolicibacterium smegmatis (strain ATCC 700084 / mc(2)155) (Mycobacterium smegmatis)

Sub-pathway: AMP from ADP
Step 1 of 1: Adenylate kinase, gene adk (MSMEG_1484), UniProt A0QSH8, EC 2.7.4.3
  AMP + ATP = 2 ADP [RHEA:12973]
  Location: Cytoplasm
  Function: Catalyzes the reversible transfer of the terminal phosphate group between ATP and AMP. Plays an important role in cellular energy homeostasis and in adenine nucleotide metabolism.
  Evidence for the pathway: by sequence model

Sub-pathway: AMP from adenine
Step 1 of 1: Adenine phosphoribosyltransferase, gene apt (MSMEG_2964), UniProt A0QWJ5, EC 2.4.2.7
  AMP + diphosphate = 5-phospho-alpha-D-ribose 1-diphosphate + adenine [RHEA:16609]
  Location: Cytoplasm
  Function: Catalyzes a salvage reaction resulting in the formation of AMP, that is energically less costly than de novo synthesis.
  Evidence for the pathway: by sequence model

Pathway: AMP biosynthesis via salvage pathway (purine metabolism) in Mycolicibacterium smegmatis (strain ATCC 700084 / mc(2)155) (Mycobacterium smegmatis).
